Reaction: 2 (S)-lactate + 2 H(+) = lactide + 2 H2O
Mass and charge balanced.
Compounds:
- (S)-lactate (MNXM1371363; chebi:16651), C3H5O3, charge -1, SMILES C[C@H](O)C(=O)[O-]
- H(+) (MNXM1; mnx:PROTON), H, charge 1, SMILES [H+]
- lactide (MNXM18918; chebi:177651), C6H8O4, charge 0, SMILES CC1OC(=O)C(C)OC1=O
- H2O (WATER; mnx:WATER), H2O, charge 0, SMILES [H]O[H]

The same reaction in each source database:
- MetaCyc: 2 H+ + 2 (S)-lactate = L-lactide + 2 H2O
- ModelSEED: 2 H+ + 2 L-Lactate = 2 H2O + L-lactide

Names: RXN-9067.c

Source identifiers: MetaCyc RXN-9067, ModelSEED rxn25346
MetaNetX MNXR122620
